Pathway figure: Putative AMGs identified in groundwater Patescibacteriota phages involved in glycolysis, pentose phosphate pathway, and pyruvate metabolism
Paper: Metagenomics reveals potential interactions between Patescibacteriota and their phages in groundwater ecosystems. Bingxin Hu, et al. mSystems. 2026 Feb;11(2). PMC12911398, F5

Caption: Putative AMGs identified in groundwater Patescibacteriota phages involved in glycolysis, pentose phosphate pathway, and pyruvate metabolism. The phage-encoded AMGs are highlighted in red within these pathways, with Arabic numerals in parentheses indicating their respective quantities
